# MLKL
Type: protein
Organism: Homo sapiens
Identifier: Q8NB16
Protein name: Mixed lineage kinase domain-like protein

Curated causal relations that act on it:
- AXL (Tyrosine-protein kinase receptor UFO) stabilizes MLKL by phosphorylation at Tyr376 (DRVKSTAyLSPQELE).
  Evidence (PMID 31230815; Homo sapiens, HEK-293 cell; done): TAM kinases phosphorylate MLKL to promote necroptosis. MLKL is then recruited to the plasma membrane, where TAM kinases phosphorylate MLKL at Tyr376 (Figure 5G, step 5), promoting its oligomerization and formation of membrane-rupturing pores that result in necrotic cell death (Figure 5G, step 6).
- MERTK (Tyrosine-protein kinase Mer) stabilizes MLKL by phosphorylation at Tyr376 (DRVKSTAyLSPQELE).
  Evidence (PMID 31230815; Homo sapiens, HEK-293 cell; done): TAM kinases phosphorylate MLKL to promote necroptosis. MLKL is then recruited to the plasma membrane, where TAM kinases phosphorylate MLKL at Tyr376 (Figure 5G, step 5), promoting its oligomerization and formation of membrane-rupturing pores that result in necrotic cell death (Figure 5G, step 6).
- RIPK3 (Receptor-interacting serine/threonine-protein kinase 3) up-regulates the activity of MLKL by phosphorylation at Thr357 (FELRKTQtSMSLGTT), Ser358 (ELRKTQTsMSLGTTR), Ser360 (RKTQTSMsLGTTREK).
  Evidence (PMID 24012422; in vitro): MLKL comprises a four-helical bundle tethered to the pseudokinase domain, which contains an unusual pseudoactive site. Although the pseudokinase domain binds ATP, it is catalytically inactive and its essential nonenzymatic role in necroptotic signaling is induced by receptor-interacting serine-threonine kinase 3 (RIPK3)-mediated phosphorylation.[...]S345, S347, and T349 in the MLKL activation loop were phosphorylated by RIPK3 in in vitro kinase assays
- TYRO3 (Tyrosine-protein kinase receptor TYRO3) stabilizes MLKL by phosphorylation at Tyr376 (DRVKSTAyLSPQELE).
  Evidence (PMID 31230815; Homo sapiens, HEK-293 cell; done): TAM kinases phosphorylate MLKL to promote necroptosis. MLKL is then recruited to the plasma membrane, where TAM kinases phosphorylate MLKL at Tyr376 (Figure 5G, step 5), promoting its oligomerization and formation of membrane-rupturing pores that result in necrotic cell death (Figure 5G, step 6).